Organism: Homo sapiens
Type: enzyme
EC: 2.8.2.2, 2.8.2.14
Location: Cytoplasm
General function: Involved in sulfotransferase activity
Specific function: Sulfotransferase that utilizes 3'-phospho-5'-adenylyl sulfate (PAPS) as sulfonate donor to catalyze the sulfonation of steroids and bile acids in the liver and adrenal glands.
Domains: Sulfotransfer_1 (PF00685)

Reactions:
reaction R09444 (experimental data)

Associated metabolites:
Androsterone (PMID 14573603); Phosphoadenosine phosphosulfate; Lithocholic acid glycine conjugate; Adenosine 3',5'-diphosphate; Sulfolithocholylglycine; Lithocholyltaurine; Taurolithocholic acid 3-sulfate; 7-Hydroxymethyl-12-methylbenz[a]anthracene; 7-Hydroxymethyl-12-methylbenz[a]anthracene sulfate; Bile acid

Pathways:
Acetaminophen Metabolism Pathway (SMP00640); Bile secretion (map04976); Chemical carcinogenesis - DNA adducts (map05204); Metabolism of xenobiotics by cytochrome P450 (map00980)

Gene Ontology:
Biological process: bile acid catabolic process; sulfation; cellular lipid metabolic process; xenobiotic metabolic process; digestion; steroid metabolic process; 3'-phosphoadenosine 5'-phosphosulfate metabolic process
Cellular component: cytosol
Function: catalytic activity; transferase activity; transferase activity, transferring sulfur-containing groups; sulfotransferase activity
Molecular function: bile-salt sulfotransferase activity; sulfotransferase activity

References:
PMID 15489334, PMID 7678732, PMID 1588921, PMID 7589785, PMID 7598806, PMID 7710689, PMID 1520333, PMID 2268288, PMID 10854859, PMID 11988089, PMID 14573603

Protein: Bile salt sulfotransferase (gene SULT2A1, UniProt Q06520, HMDBP00347, locus 19q13.3); also called DHEA-ST, Dehydroepiandrosterone sulfotransferase, HST, Hydroxysteroid Sulfotransferase, ST2, ST2A1, ST2A3, Sulfotransferase 2A1